Pathway figure: TGF‐B3 from prostate CAFs with MPSSS treatment regulating the cell cycle of PC‐3 cells
Paper: Proteomics reveals the function reverse of MPSSS‐treated prostate cancer‐associated fibroblasts to suppress PC‐3 cell viability via the FoxO pathway. Tingting Zhang, et al. Cancer Med. 2021 Apr;10(7):2509-2522. PMC7982613, FIGURE 7
Automatic matches of the figure's words to Mus musculus gene names (unchecked): Tgfb3, Smad3, Smad4

Caption: Model of TGF‐β3 from prostate CAFs with MPSSS treatment regulating the cell cycle of PC‐3 cells. TGF‐β3 from MPSSS‐treated prostate CAFs is upregulated and leads to the formation of the smad3—smad4 complex. This complex interacts with FoxO protein to activate p21 and arrest the PC‐3 cells in G0/G1 phase
